Melatonin
Sus scrofa, Comparative Toxicogenomics Database, MeSH D008550

Melatonin results in increased expression of mRNA:
- CAT, CYP11A1, CYP19A3, GPX1, HSD17B2, MIR21, STAR (PMID 38848930)
- BCL2, GPX4, SOD2 (PMID 31535366)

Melatonin results in decreased expression of mRNA:
- AIF1, COX7A1, MIR100 (PMID 38848930)
- CASP3, TP53 (PMID 31535366)

Melatonin results in increased expression of protein:
- BECN1, CLDN1, TJP1 (PMID 37120089)
- MUC1 (PMID 38848930)

Melatonin results in increased activity of protein:
- CAT (PMID 37120089)

Melatonin results in decreased phosphorylation of protein:
- MTOR (PMID 37120089)

Interactions in context:
- [Melatonin co-treated with bisphenol A co-treated with Resveratrol] results in increased expression of AIF1 mRNA (PMID 38848930)
- [Melatonin co-treated with bisphenol A] results in increased expression of AIF1 mRNA (PMID 38848930)
- Melatonin inhibits the reaction [deoxynivalenol results in decreased phosphorylation of AKT1 protein] (PMID 37120089)
- Melatonin inhibits the reaction [deoxynivalenol results in decreased expression of ARB2A mRNA] (PMID 37120089)
- Melatonin inhibits the reaction [deoxynivalenol results in increased expression of ATG5 protein] (PMID 37120089)
- Melatonin inhibits the reaction [tetrabromobisphenol A results in increased expression of BAX mRNA] (PMID 35665993)
- Melatonin inhibits the reaction [tetrabromobisphenol A results in increased expression of BAX protein] (PMID 35665993)
- Melatonin inhibits the reaction [deoxynivalenol results in decreased expression of BCL2 protein] (PMID 37120089)
- Melatonin inhibits the reaction [Malathion results in decreased expression of BCL2 mRNA] (PMID 31535366)
- Melatonin inhibits the reaction [deoxynivalenol results in increased expression of BECN1 protein] (PMID 37120089)
- Melatonin inhibits the reaction [tetrabromobisphenol A results in increased expression of CASP3 mRNA] (PMID 35665993)
- Melatonin inhibits the reaction [tetrabromobisphenol A results in increased expression of CASP3 protein] (PMID 35665993)
- Melatonin inhibits the reaction [tetrabromobisphenol A results in decreased expression of CASP8 mRNA] (PMID 35665993)
- Melatonin inhibits the reaction [tetrabromobisphenol A results in decreased expression of CASP8 protein] (PMID 35665993)
- Melatonin inhibits the reaction [tetrabromobisphenol A results in increased expression of CASP9 mRNA] (PMID 35665993)
- Melatonin inhibits the reaction [tetrabromobisphenol A results in increased expression of CASP9 protein] (PMID 35665993)
- Melatonin inhibits the reaction [deoxynivalenol results in decreased activity of CAT protein] (PMID 37120089)
- Melatonin inhibits the reaction [Malathion results in decreased expression of CAT mRNA] (PMID 31535366)
- [Melatonin co-treated with bisphenol A co-treated with Resveratrol] results in decreased expression of CDX2 protein (PMID 38848930)
- [Melatonin co-treated with bisphenol A] results in decreased expression of CDX2 protein (PMID 38848930)
- Melatonin inhibits the reaction [deoxynivalenol results in decreased expression of CHUK mRNA] (PMID 37120089)
- Melatonin inhibits the reaction [deoxynivalenol results in decreased expression of CLDN1 protein] (PMID 37120089)
- Melatonin inhibits the reaction [tetrabromobisphenol A results in increased expression of COX7A2L mRNA] (PMID 35665993)
- [Melatonin co-treated with bisphenol A] results in decreased expression of FN1 protein (PMID 38848930)
- [Melatonin co-treated with bisphenol A] results in decreased expression of GPX1 mRNA (PMID 38848930)
- Melatonin inhibits the reaction [deoxynivalenol results in increased expression of IL18 mRNA] (PMID 37120089)
- Melatonin inhibits the reaction [deoxynivalenol results in increased expression of IL1B protein] (PMID 37120089)
- Melatonin inhibits the reaction [deoxynivalenol results in increased expression of IL6 protein] (PMID 37120089)
- Melatonin inhibits the reaction [deoxynivalenol results in decreased expression of KLF5 mRNA] (PMID 37120089)
- Melatonin affects the reaction [deoxynivalenol results in increased expression of and results in increased lipidation of MAP1LC3B protein] (PMID 37120089)
- Melatonin inhibits the reaction [deoxynivalenol results in decreased expression of MAP2K1 mRNA] (PMID 37120089)
- [Melatonin co-treated with bisphenol A co-treated with Resveratrol] results in increased expression of MIR100 mRNA (PMID 38848930)
- [Melatonin co-treated with bisphenol A] results in increased expression of MIR100 mRNA (PMID 38848930)
- Melatonin results in decreased expression of and results in decreased phosphorylation of MIR100 protein (PMID 38848930)
- [Melatonin co-treated with bisphenol A] results in increased expression of MIR155 mRNA (PMID 38848930)
- [Melatonin co-treated with bisphenol A co-treated with Resveratrol] results in decreased expression of MIR21 mRNA (PMID 38848930)
- [Melatonin co-treated with bisphenol A] results in decreased expression of MIR21 mRNA (PMID 38848930)
- Melatonin inhibits the reaction [tetrabromobisphenol A results in increased expression of MLKL mRNA] (PMID 35665993)
- Melatonin inhibits the reaction [tetrabromobisphenol A results in increased expression of MLKL protein] (PMID 35665993)
- Melatonin inhibits the reaction [deoxynivalenol results in decreased phosphorylation of MTOR protein] (PMID 37120089)
- [Melatonin co-treated with bisphenol A co-treated with Resveratrol] results in decreased expression of MUC1 protein (PMID 38848930)
- [Melatonin co-treated with bisphenol A] results in decreased expression of MUC1 mRNA (PMID 38848930)
- [Melatonin co-treated with bisphenol A] results in decreased expression of MUC1 protein (PMID 38848930)
- Melatonin inhibits the reaction [deoxynivalenol results in decreased expression of OCLN protein] (PMID 37120089)
- Melatonin inhibits the reaction [Malathion results in decreased expression of PLIN2 mRNA] (PMID 31535366)
- Melatonin inhibits the reaction [Malathion results in decreased expression of PLIN2 protein] (PMID 31535366)
- Melatonin inhibits the reaction [Malathion results in decreased expression of PPARG mRNA] (PMID 31535366)
- Melatonin inhibits the reaction [Malathion results in decreased expression of PPARG protein] (PMID 31535366)
- Melatonin inhibits the reaction [tetrabromobisphenol A results in increased expression of PTEN mRNA] (PMID 35665993)
- Melatonin inhibits the reaction [tetrabromobisphenol A results in increased expression of PTEN protein] (PMID 35665993)
- Melatonin inhibits the reaction [tetrabromobisphenol A results in increased expression of RIPK1 mRNA] (PMID 35665993)
- Melatonin inhibits the reaction [tetrabromobisphenol A results in increased expression of RIPK1 protein] (PMID 35665993)
- Melatonin inhibits the reaction [tetrabromobisphenol A results in increased expression of RIPK3 mRNA] (PMID 35665993)
- Melatonin inhibits the reaction [tetrabromobisphenol A results in increased expression of RIPK3 protein] (PMID 35665993)
- Melatonin inhibits the reaction [deoxynivalenol results in decreased expression of SOD2 mRNA] (PMID 37120089)
- Melatonin inhibits the reaction [deoxynivalenol results in decreased expression of TJP1 protein] (PMID 37120089)
- Melatonin inhibits the reaction [deoxynivalenol results in increased expression of TNF protein] (PMID 37120089)
- Melatonin inhibits the reaction [Malathion results in increased expression of TP53 mRNA] (PMID 31535366)
- [Melatonin co-treated with bisphenol A co-treated with Resveratrol] results in increased expression of and results in increased phosphorylation of VIM protein (PMID 38848930)
- [Melatonin co-treated with bisphenol A] results in decreased expression of VIM protein (PMID 38848930)
- Melatonin inhibits the reaction [deoxynivalenol results in decreased expression of ZFP36L2 mRNA] (PMID 37120089)

Effects on cell and tissue processes:
- Melatonin inhibits the reaction [deoxynivalenol results in increased apoptotic process], in Jejunum, Epithelial Cells, Cell Line (PMID 37120089)
- Melatonin inhibits the reaction [Malathion results in decreased blastocyst formation], in Blastocyst (PMID 31535366)
- [Melatonin co-treated with bisphenol A co-treated with Resveratrol] results in decreased cell-cell adhesion in response to extracellular stimulus, in Endometrium, Cells, Cultured (PMID 38848930)
- [Melatonin co-treated with bisphenol A] results in decreased cell-cell adhesion in response to extracellular stimulus, in Endometrium, Cells, Cultured (PMID 38848930)
- [Melatonin co-treated with bisphenol A] results in decreased cell population proliferation, in Endometrium, Cells, Cultured (PMID 38848930)
- [[Melatonin co-treated with bisphenol A] results in decreased cell population proliferation] which results in decreased expression of MKI67 protein, in Endometrium, Cells, Cultured (PMID 38848930)
- Melatonin inhibits the reaction [deoxynivalenol results in decreased cellular metabolic process], in Jejunum, Epithelial Cells, Cell Line (PMID 37120089)
- Melatonin inhibits the reaction [[deoxynivalenol affects detection of oxidative stress] which results in increased abundance of Malondialdehyde], in Jejunum, Epithelial Cells, Cell Line (PMID 37120089)
- Melatonin inhibits the reaction [Malathion results in decreased establishment of organelle localization], in Oocytes, Cytoplasmic Granules (PMID 31535366)
- Melatonin affects galactose metabolic process, in Endometrium, Cells, Cultured, Organoids (PMID 38848930)
- [Melatonin affects galactose metabolic process] which results in decreased abundance of Galactose, in Endometrium, Cells, Cultured, Organoids (PMID 38848930)
- [bisphenol A co-treated with Melatonin] affects glucose metabolic process, in Endometrium, Cells, Cultured, Organoids (PMID 38848930)
- [[bisphenol A co-treated with Melatonin] affects glucose metabolic process] which results in increased abundance of Glucose, in Endometrium, Cells, Cultured, Organoids (PMID 38848930)
- Melatonin affects glucose metabolic process, in Endometrium, Cells, Cultured, Organoids (PMID 38848930)
- [Melatonin affects glucose metabolic process] which results in decreased abundance of Glucose, in Endometrium, Cells, Cultured, Organoids (PMID 38848930)
- [Melatonin affects glucose metabolic process] which results in decreased secretion of Glucose, in Endometrium, Cells, Cultured, Organoids, Extracellular Fluid (PMID 38848930)
- Melatonin inhibits the reaction [Malathion results in increased lipid droplet formation], in Oocytes (PMID 31535366)
- Melatonin inhibits the reaction [Malathion results in increased lipid oxidation], in Oocytes (PMID 31535366)
- Melatonin inhibits the reaction [[Malathion results in increased lipid oxidation] which results in increased abundance of Malondialdehyde], in Oocytes (PMID 31535366)
- Melatonin inhibits the reaction [Malathion results in decreased meiotic metaphase plate congression], in Oocytes (PMID 31535366)
- Melatonin inhibits the reaction [Malathion results in decreased meiotic spindle organization], in Oocytes (PMID 31535366)
- Melatonin inhibits the reaction [deoxynivalenol results in increased membrane depolarization], in Jejunum, Epithelial Cells, Cell Line, Mitochondria (PMID 37120089)
- Melatonin inhibits the reaction [Malathion results in decreased oocyte maturation], in Oocytes (PMID 31535366)
- Melatonin inhibits the reaction [tetrabromobisphenol A results in increased positive regulation of apoptotic process], in Testis (PMID 35665993)
- Melatonin inhibits the reaction [tetrabromobisphenol A results in increased positive regulation of necroptotic process], in Testis (PMID 35665993)
- Melatonin inhibits the reaction [Malathion results in increased positive regulation of reactive oxygen species biosynthetic process], in Oocytes (PMID 31535366)
- Melatonin inhibits the reaction [tetrabromobisphenol A results in increased positive regulation of reactive oxygen species biosynthetic process], in Testis (PMID 35665993)
- Melatonin inhibits the reaction [Malathion results in decreased protein localization to lipid droplet], in Oocytes (PMID 31535366)
- Melatonin inhibits the reaction [[Malathion results in decreased protein localization to lipid droplet] which affects the localization of PLIN2 protein], in Oocytes (PMID 31535366)
- Melatonin inhibits the reaction [[deoxynivalenol affects reactive oxygen species metabolic process] which results in increased abundance of Reactive Oxygen Species], in Jejunum, Epithelial Cells, Cell Line, Intracellular Space (PMID 37120089)
- Melatonin inhibits the reaction [deoxynivalenol results in decreased superoxide dismutase activity], in Jejunum, Epithelial Cells, Cell Line (PMID 37120089)
